Particulate Matter (part 5 of 7)
Danio rerio, Comparative Toxicogenomics Database, MeSH D052638

- [Vehicle Emissions results in increased abundance of Particulate Matter] which results in increased expression of NMNAT1 mRNA (PMID 34057650)
- [Vehicle Emissions results in increased abundance of Particulate Matter] which results in increased expression of NOL12 mRNA (PMID 34057650)
- [Vehicle Emissions results in increased abundance of Particulate Matter] which results in increased expression of NOTUM1A mRNA (PMID 34057650)
- [Vehicle Emissions results in increased abundance of Particulate Matter] which results in decreased expression of NP protein (PMID 34057650)
- [Air Pollutants results in increased abundance of Particulate Matter] which results in increased expression of NPPA mRNA (PMID 37418944)
- [Vehicle Emissions results in increased abundance of Particulate Matter] which results in increased expression of NPPC mRNA (PMID 34057650)
- [Vehicle Emissions results in increased abundance of Particulate Matter] which results in increased expression of NQO1 mRNA (PMID 34057650)
- [Vehicle Emissions results in increased abundance of Particulate Matter] which results in increased expression of NR1D1 mRNA (PMID 34057650)
- [Vehicle Emissions results in increased abundance of Particulate Matter] which results in decreased expression of NR1D4B mRNA (PMID 34057650)
- [Vehicle Emissions results in increased abundance of Particulate Matter] which results in decreased expression of NRL mRNA (PMID 34057650)
- [Vehicle Emissions results in increased abundance of Particulate Matter] which results in decreased expression of NSMCE4A protein (PMID 34057650)
- [Vehicle Emissions results in increased abundance of Particulate Matter] which results in increased expression of NT5C2L1 protein (PMID 34057650)
- [Vehicle Emissions results in increased abundance of Particulate Matter] which results in decreased expression of NT5DC1 protein (PMID 34057650)
- [Vehicle Emissions results in increased abundance of Particulate Matter] which results in decreased expression of NUP43 protein (PMID 34057650)
- [Vehicle Emissions results in increased abundance of Particulate Matter] which results in decreased expression of NUP62L protein (PMID 34057650)
- [Vehicle Emissions results in increased abundance of Particulate Matter] which results in decreased expression of NUP98 protein (PMID 34057650)
- [Vehicle Emissions results in increased abundance of Particulate Matter] which results in increased expression of OAZ2B mRNA (PMID 34057650)
- [Vehicle Emissions results in increased abundance of Particulate Matter] which results in decreased expression of OBI1 protein (PMID 34057650)
- [Vehicle Emissions results in increased abundance of Particulate Matter] which results in increased expression of ODF3L2A mRNA (PMID 34057650)
- [Vehicle Emissions results in increased abundance of Particulate Matter] which results in decreased expression of OGDHA protein (PMID 34057650)
- [Vehicle Emissions results in increased abundance of Particulate Matter] which results in decreased expression of OGT.1 protein (PMID 34057650)
- [Vehicle Emissions results in increased abundance of Particulate Matter] which results in decreased expression of OLFM1B protein (PMID 34057650)
- [Vehicle Emissions results in increased abundance of Particulate Matter] which results in decreased expression of OLIG1 protein (PMID 34057650)
- [Vehicle Emissions results in increased abundance of Particulate Matter] which results in decreased expression of OMPA protein (PMID 34057650)
- [Vehicle Emissions results in increased abundance of Particulate Matter] which results in decreased expression of OPN1LW1 mRNA (PMID 34057650)
- [Vehicle Emissions results in increased abundance of Particulate Matter] which results in increased expression of OPN1MW2 mRNA (PMID 34057650)
- [Vehicle Emissions results in increased abundance of Particulate Matter] which results in decreased expression of OPN4.1 mRNA (PMID 34057650)
- [Vehicle Emissions results in increased abundance of Particulate Matter] which results in decreased expression of OPN6A mRNA (PMID 34057650)
- [Vehicle Emissions results in increased abundance of Particulate Matter] which results in increased expression of OPRD1B mRNA (PMID 34057650)
- [Vehicle Emissions results in increased abundance of Particulate Matter] which results in decreased expression of OPTC protein (PMID 34057650)
- [Vehicle Emissions results in increased abundance of Particulate Matter] which results in decreased expression of OSBPL11 protein (PMID 34057650)
- [Vehicle Emissions results in increased abundance of Particulate Matter] which results in increased expression of OSGN1 mRNA (PMID 34057650)
- [Vehicle Emissions results in increased abundance of Particulate Matter] which results in increased expression of OTOP1 mRNA (PMID 34057650)
- [Vehicle Emissions results in increased abundance of Particulate Matter] which results in decreased expression of OTOS protein (PMID 34057650)
- [Vehicle Emissions results in increased abundance of Particulate Matter] which results in decreased expression of OTUB1B protein (PMID 34057650)
- [Vehicle Emissions results in increased abundance of Particulate Matter] which results in increased expression of OVOL1 mRNA (PMID 34057650)
- [Vehicle Emissions results in increased abundance of Particulate Matter] which results in increased expression of OXGR1A.1 mRNA (PMID 34057650)
- [Vehicle Emissions results in increased abundance of Particulate Matter] which results in decreased expression of OXT mRNA (PMID 34057650)
- [Vehicle Emissions results in increased abundance of Particulate Matter] which results in decreased expression of P4HA1A protein (PMID 34057650)
- [Vehicle Emissions results in increased abundance of Particulate Matter] which results in increased expression of PACRG mRNA (PMID 34057650)
- [Vehicle Emissions results in increased abundance of Particulate Matter] which results in decreased expression of PAF1 protein (PMID 34057650)
- [Vehicle Emissions results in increased abundance of Particulate Matter] which results in increased expression of PAICS protein (PMID 34057650)
- [Vehicle Emissions results in increased abundance of Particulate Matter] which results in decreased expression of PALM1A protein (PMID 34057650)
- [Vehicle Emissions results in increased abundance of Particulate Matter] which results in decreased expression of PALS2B protein (PMID 34057650)
- [Vehicle Emissions results in increased abundance of Particulate Matter] which results in increased expression of PAPPAA mRNA (PMID 34057650)
- [Vehicle Emissions results in increased abundance of Particulate Matter] which results in decreased expression of PAXIP1 protein (PMID 34057650)
- [Vehicle Emissions results in increased abundance of Particulate Matter] which results in decreased expression of PBLD protein (PMID 34057650)
- [Vehicle Emissions results in increased abundance of Particulate Matter] which results in decreased expression of PBLDP protein (PMID 34057650)
- [Vehicle Emissions results in increased abundance of Particulate Matter] which results in decreased expression of PCDH19 protein (PMID 34057650)
- [Vehicle Emissions results in increased abundance of Particulate Matter] which results in decreased expression of PCDH1A protein (PMID 34057650)
- [Vehicle Emissions results in increased abundance of Particulate Matter] which results in increased expression of PCK1 mRNA (PMID 34057650, 36371460)
- [Vehicle Emissions results in increased abundance of Particulate Matter] which results in increased expression of PCK1 protein (PMID 34057650)
- [Vehicle Emissions results in increased abundance of Particulate Matter] which results in decreased expression of PCOLCEB mRNA (PMID 34057650)
- [Vehicle Emissions results in increased abundance of Particulate Matter] which results in decreased expression of PCOLCEB protein (PMID 34057650)
- [Vehicle Emissions results in increased abundance of Particulate Matter] which results in decreased expression of PCP4A protein (PMID 34057650)
- [Vehicle Emissions results in increased abundance of Particulate Matter] which results in increased expression of PCXB protein (PMID 34057650)
- [Vehicle Emissions results in increased abundance of Particulate Matter] which results in decreased expression of PDCA mRNA (PMID 34057650)
- [Vehicle Emissions results in increased abundance of Particulate Matter] which results in decreased expression of PDCB protein (PMID 34057650)
- [Vehicle Emissions results in increased abundance of Particulate Matter] which results in decreased expression of PDE6A mRNA (PMID 34057650)
- [Vehicle Emissions results in increased abundance of Particulate Matter] which results in decreased expression of PDE6C protein (PMID 34057650)
- [Vehicle Emissions results in increased abundance of Particulate Matter] which results in decreased expression of PDE6G mRNA (PMID 34057650)
- [Vehicle Emissions results in increased abundance of Particulate Matter] which results in decreased expression of PDE6GA mRNA (PMID 34057650)
- [Vehicle Emissions results in increased abundance of Particulate Matter] which results in increased expression of PDE6HA mRNA (PMID 36371460)
- [Vehicle Emissions results in increased abundance of Particulate Matter] which results in decreased expression of PDGFRA protein (PMID 34057650)
- [Vehicle Emissions results in increased abundance of Particulate Matter] which results in increased expression of PDIA2 mRNA (PMID 36371460)
- [Vehicle Emissions results in increased abundance of Particulate Matter] which results in increased expression of PDK2B mRNA (PMID 34057650)
- [Vehicle Emissions results in increased abundance of Particulate Matter] which results in decreased expression of PDXKA protein (PMID 34057650)
- [Vehicle Emissions results in increased abundance of Particulate Matter] which results in increased expression of PER1A mRNA (PMID 34057650)
- [Vehicle Emissions results in increased abundance of Particulate Matter] which results in increased expression of PER1B mRNA (PMID 34057650)
- [Vehicle Emissions results in increased abundance of Particulate Matter] which results in increased expression of PER2 mRNA (PMID 34057650)
- [Vehicle Emissions results in increased abundance of Particulate Matter] which results in increased expression of PER3 mRNA (PMID 34057650)
- [Vehicle Emissions results in increased abundance of Particulate Matter] which results in decreased expression of PFDN6 protein (PMID 34057650)
- [Vehicle Emissions results in increased abundance of Particulate Matter] which results in increased expression of PFN1 mRNA (PMID 36371460)
- [Vehicle Emissions results in increased abundance of Particulate Matter] which results in decreased expression of PGAM1A mRNA (PMID 36371460)
- [Vehicle Emissions results in increased abundance of Particulate Matter] which results in increased expression of PHETA2 mRNA (PMID 34057650)
- [Vehicle Emissions results in increased abundance of Particulate Matter] which results in decreased expression of PHF24 protein (PMID 34057650)
- [Vehicle Emissions results in increased abundance of Particulate Matter] which results in increased expression of PHKG1A mRNA (PMID 34057650)
- [Vehicle Emissions results in increased abundance of Particulate Matter] which results in increased expression of PIGK protein (PMID 34057650)
- [Vehicle Emissions results in increased abundance of Particulate Matter] which results in increased expression of PIR mRNA (PMID 34057650)
- [Vehicle Emissions results in increased abundance of Particulate Matter] which results in increased expression of PKHD1L1 mRNA (PMID 34057650)
- [Vehicle Emissions results in increased abundance of Particulate Matter] which results in decreased expression of PKLR mRNA (PMID 36371460)
- [Vehicle Emissions results in increased abundance of Particulate Matter] which results in decreased expression of PKLR protein (PMID 34057650)
- [Vehicle Emissions results in increased abundance of Particulate Matter] which results in decreased expression of PLA2G1B protein (PMID 34057650)
- [Vehicle Emissions results in increased abundance of Particulate Matter] which results in decreased expression of PLEKHA5 protein (PMID 34057650)
- [Vehicle Emissions results in increased abundance of Particulate Matter] which results in increased expression of PLEKHS1.3 mRNA (PMID 34057650)
- [Vehicle Emissions results in increased abundance of Particulate Matter] which results in increased expression of PLIN6 mRNA (PMID 34057650)
- [Vehicle Emissions results in increased abundance of Particulate Matter] which results in increased expression of PLIN6 protein (PMID 34057650)
- [Vehicle Emissions results in increased abundance of Particulate Matter] which results in increased expression of PLVAPA mRNA (PMID 34057650)
- [Vehicle Emissions results in increased abundance of Particulate Matter] which results in decreased expression of PLXNA1B protein (PMID 34057650)
- [Vehicle Emissions results in increased abundance of Particulate Matter] which results in increased expression of PLXNB2B protein (PMID 34057650)
- [Vehicle Emissions results in increased abundance of Particulate Matter] which results in decreased expression of PMT mRNA (PMID 34057650)
- [Vehicle Emissions results in increased abundance of Particulate Matter] which results in increased expression of PNOCB mRNA (PMID 36371460)
- [Vehicle Emissions results in increased abundance of Particulate Matter] which results in decreased expression of POLR1C protein (PMID 34057650)
- [Vehicle Emissions results in increased abundance of Particulate Matter] which results in increased expression of POLR1H mRNA (PMID 34057650)
- [Vehicle Emissions results in increased abundance of Particulate Matter] which results in decreased expression of POLR2L protein (PMID 34057650)
- [Vehicle Emissions results in increased abundance of Particulate Matter] which results in increased expression of PON1 mRNA (PMID 34057650)
- [Vehicle Emissions results in increased abundance of Particulate Matter] which results in increased expression of PON1 protein (PMID 34057650)
- [Vehicle Emissions results in increased abundance of Particulate Matter] which results in increased expression of PON3 mRNA (PMID 34057650)
- [Vehicle Emissions results in increased abundance of Particulate Matter] which results in increased expression of PORB mRNA (PMID 34057650)
- [Vehicle Emissions results in increased abundance of Particulate Matter] which results in decreased expression of POSTNA protein (PMID 34057650)
- [Vehicle Emissions results in increased abundance of Particulate Matter] which results in increased expression of POU2F3 mRNA (PMID 34057650)
- [Vehicle Emissions results in increased abundance of Particulate Matter] which results in decreased expression of PPA1A protein (PMID 34057650)
- [Vehicle Emissions results in increased abundance of Particulate Matter] which results in decreased expression of PPA1B protein (PMID 34057650)
- [Vehicle Emissions results in increased abundance of Particulate Matter] which results in increased expression of PPARG mRNA (PMID 34057650)
- [Vehicle Emissions results in increased abundance of Particulate Matter] which results in decreased expression of PPDPFB mRNA (PMID 36371460)
- [Vehicle Emissions results in increased abundance of Particulate Matter] which results in decreased expression of PPIAB protein (PMID 34057650)
- [Vehicle Emissions results in increased abundance of Particulate Matter] which results in increased expression of PPM1H protein (PMID 34057650)
- [Vehicle Emissions results in increased abundance of Particulate Matter] which results in decreased expression of PPM1KB protein (PMID 34057650)
- [Vehicle Emissions results in increased abundance of Particulate Matter] which results in decreased expression of PPP1R9A protein (PMID 34057650)
- [Vehicle Emissions results in increased abundance of Particulate Matter] which results in decreased expression of PPP4R2B protein (PMID 34057650)
- [Vehicle Emissions results in increased abundance of Particulate Matter] which results in increased expression of PRDX1 mRNA (PMID 34057650)
- [Vehicle Emissions results in increased abundance of Particulate Matter] which results in increased expression of PRDX1 protein (PMID 34057650)
- [Vehicle Emissions results in increased abundance of Particulate Matter] which results in decreased expression of PRKAR1B protein (PMID 34057650)
- [Vehicle Emissions results in increased abundance of Particulate Matter] which results in increased expression of PRKCHB mRNA (PMID 34057650)
- [Vehicle Emissions results in increased abundance of Particulate Matter] which results in decreased expression of PROCA protein (PMID 34057650)
- [Vehicle Emissions results in increased abundance of Particulate Matter] which results in decreased expression of PRPF18 protein (PMID 34057650)
- [Vehicle Emissions results in increased abundance of Particulate Matter] which results in decreased expression of PRPH2B protein (PMID 34057650)
- [Vehicle Emissions results in increased abundance of Particulate Matter] which affects the expression of PRSS1 mRNA (PMID 36371460)
- [Vehicle Emissions results in increased abundance of Particulate Matter] which results in decreased expression of PRSS1 protein (PMID 34057650)
- [Vehicle Emissions results in increased abundance of Particulate Matter] which results in decreased expression of PRSS35 mRNA (PMID 36371460)
- [Vehicle Emissions results in increased abundance of Particulate Matter] which affects the expression of PRSS59.1 mRNA (PMID 36371460)
- [Vehicle Emissions results in increased abundance of Particulate Matter] which results in decreased expression of PRSS59.1 protein (PMID 34057650)
- [Vehicle Emissions results in increased abundance of Particulate Matter] which affects the expression of PRSS59.2 mRNA (PMID 36371460)
- [Vehicle Emissions results in increased abundance of Particulate Matter] which results in increased expression of PRSS60.2 mRNA (PMID 34057650)
- [Vehicle Emissions results in increased abundance of Particulate Matter] which results in decreased expression of PSMC4 protein (PMID 34057650)
- [Vehicle Emissions results in increased abundance of Particulate Matter] which results in increased expression of PSME1 mRNA (PMID 34057650)
- [Vehicle Emissions results in increased abundance of Particulate Matter] which results in increased expression of PTGDSB.1 mRNA (PMID 34057650, 36371460)
- [Vehicle Emissions results in increased abundance of Particulate Matter] which results in increased expression of PTGDSB.1 protein (PMID 34057650)
- [Vehicle Emissions results in increased abundance of Particulate Matter] which results in increased expression of PTGDSB.2 mRNA (PMID 34057650, 36371460)
- [Vehicle Emissions results in increased abundance of Particulate Matter] which results in increased expression of PTGR1.2 protein (PMID 34057650)
- [Vehicle Emissions results in increased abundance of Particulate Matter] which results in decreased expression of PTMAA protein (PMID 34057650)
- [Vehicle Emissions results in increased abundance of Particulate Matter] which results in decreased expression of PTPA protein (PMID 34057650)
- [Vehicle Emissions results in increased abundance of Particulate Matter] which results in decreased expression of PTPRT protein (PMID 34057650)
- [Vehicle Emissions results in increased abundance of Particulate Matter] which results in decreased expression of PTPRZ1B protein (PMID 34057650)
- [Vehicle Emissions results in increased abundance of Particulate Matter] which results in increased expression of PTS mRNA (PMID 34057650)
- [Vehicle Emissions results in increased abundance of Particulate Matter] which results in decreased expression of PUM2 protein (PMID 34057650)
- [Vehicle Emissions results in increased abundance of Particulate Matter] which results in decreased expression of PVALB3 protein (PMID 34057650)
- [Vehicle Emissions results in increased abundance of Particulate Matter] which results in increased expression of PVALB3 mRNA (PMID 34057650)
- [Vehicle Emissions results in increased abundance of Particulate Matter] which results in increased expression of PVALB5 mRNA (PMID 36371460)
- [Vehicle Emissions results in increased abundance of Particulate Matter] which results in decreased expression of PVALB6 protein (PMID 34057650)
- [Vehicle Emissions results in increased abundance of Particulate Matter] which results in decreased expression of PVALB7 protein (PMID 34057650)
- [Vehicle Emissions results in increased abundance of Particulate Matter] which results in increased expression of PVALB7 mRNA (PMID 34057650)
- [Vehicle Emissions results in increased abundance of Particulate Matter] which results in increased expression of PVALB8 mRNA (PMID 34057650)
- [Vehicle Emissions results in increased abundance of Particulate Matter] which results in decreased expression of PWP1 protein (PMID 34057650)
- [Vehicle Emissions results in increased abundance of Particulate Matter] which results in decreased expression of PYCARD protein (PMID 34057650)
- [Vehicle Emissions results in increased abundance of Particulate Matter] which results in increased expression of PYGMA protein (PMID 34057650)
- [Vehicle Emissions results in increased abundance of Particulate Matter] which results in decreased expression of PYYA protein (PMID 34057650)
- [Vehicle Emissions results in increased abundance of Particulate Matter] which results in increased expression of RAB11AL mRNA (PMID 34057650)
- [Vehicle Emissions results in increased abundance of Particulate Matter] which results in decreased expression of RAB3AA protein (PMID 34057650)
- [Vehicle Emissions results in increased abundance of Particulate Matter] which results in decreased expression of RAC3B protein (PMID 34057650)
- [Vehicle Emissions results in increased abundance of Particulate Matter] which results in increased expression of RAG1 mRNA (PMID 34057650)
- [Vehicle Emissions results in increased abundance of Particulate Matter] which results in decreased expression of RAP1AA protein (PMID 34057650)
- [Vehicle Emissions results in increased abundance of Particulate Matter] which results in increased expression of RARRES3 mRNA (PMID 34057650)
- [Vehicle Emissions results in increased abundance of Particulate Matter] which results in decreased expression of RAVER2 protein (PMID 34057650)
- [Vehicle Emissions results in increased abundance of Particulate Matter] which results in decreased expression of RBBP4 protein (PMID 34057650)
- [Vehicle Emissions results in increased abundance of Particulate Matter] which results in decreased expression of RBM14B protein (PMID 34057650)
- [Vehicle Emissions results in increased abundance of Particulate Matter] which results in decreased expression of RBP1.2 mRNA (PMID 34057650)
- [Vehicle Emissions results in increased abundance of Particulate Matter] which results in decreased expression of RBP2A mRNA (PMID 34057650)
- [Vehicle Emissions results in increased abundance of Particulate Matter] which results in decreased expression of RBP2A protein (PMID 34057650)
- [Vehicle Emissions results in increased abundance of Particulate Matter] which results in decreased expression of RBP2B mRNA (PMID 36371460)
- [Vehicle Emissions results in increased abundance of Particulate Matter] which results in decreased expression of RBP3 protein (PMID 34057650)
- [Vehicle Emissions results in increased abundance of Particulate Matter] which results in decreased expression of RBPMS2B protein (PMID 34057650)
- [Vehicle Emissions results in increased abundance of Particulate Matter] which results in decreased expression of RCVRN2 protein (PMID 34057650)
- [Vehicle Emissions results in increased abundance of Particulate Matter] which results in decreased expression of RCVRN3 protein (PMID 34057650)
- [Vehicle Emissions results in increased abundance of Particulate Matter] which results in decreased expression of RCVRNA protein (PMID 34057650)
- [Vehicle Emissions results in increased abundance of Particulate Matter] which results in increased expression of RDH12L mRNA (PMID 34057650)
- [Vehicle Emissions results in increased abundance of Particulate Matter] which results in decreased expression of REEP6 mRNA (PMID 34057650)
- [Vehicle Emissions results in increased abundance of Particulate Matter] which results in decreased expression of RGCC protein (PMID 34057650)
- [Vehicle Emissions results in increased abundance of Particulate Matter] which results in decreased expression of RGN protein (PMID 34057650)
- [Vehicle Emissions results in increased abundance of Particulate Matter] which results in increased expression of RHCGA mRNA (PMID 34057650)
- [Vehicle Emissions results in increased abundance of Particulate Matter] which results in increased expression of RHCGB mRNA (PMID 34057650)
- [Vehicle Emissions results in increased abundance of Particulate Matter] which results in increased expression of RHCGL1 mRNA (PMID 34057650)
- [Vehicle Emissions results in increased abundance of Particulate Matter] which results in decreased expression of RHO mRNA (PMID 34057650)
- [Vehicle Emissions results in increased abundance of Particulate Matter] which results in increased expression of RHO mRNA (PMID 36371460)
- [Vehicle Emissions results in increased abundance of Particulate Matter] which results in decreased expression of RHOL mRNA (PMID 34057650)
- [Vehicle Emissions results in increased abundance of Particulate Matter] which results in decreased expression of RLBP1A protein (PMID 34057650)
- [Vehicle Emissions results in increased abundance of Particulate Matter] which results in increased expression of RLBP1A mRNA (PMID 36371460)
- [Vehicle Emissions results in increased abundance of Particulate Matter] which results in decreased expression of RLBP1B protein (PMID 34057650)
- [Vehicle Emissions results in increased abundance of Particulate Matter] which results in decreased expression of RLN3A protein (PMID 34057650)
- [Vehicle Emissions results in increased abundance of Particulate Matter] which results in decreased expression of RNASEL3 mRNA (PMID 34057650)
